microRNA: hsa-miR-4665-5p
Species: Homo sapiens
Database: miRTarBase
Content: experimentally tested microRNA to target interactions; genes are those of the organism named

Weak evidence from HITS-CLIP, PMID 19536157 (3):
- TAOK1 (TAO kinase 1)
- HSD11B1L (hydroxysteroid 11-beta dehydrogenase 1 like)
- SH3PXD2A (SH3 and PX domains 2A)

Weak evidence from HITS-CLIP, PMID 23313552 (4):
- CHST6 (carbohydrate sulfotransferase 6)
- TBXA2R (thromboxane A2 receptor)
- MEAF6 (MYST/Esa1 associated factor 6)
- MINK1 (misshapen like kinase 1)

Weak evidence from HITS-CLIP, PMID 23824327 (13):
- ARPC1B (actin related protein 2/3 complex subunit 1B)
- CCNF (cyclin F)
- CD40LG (CD40 ligand)
- CLPB (ClpB family mitochondrial disaggregase)
- CNBP (CCHC-type zinc finger nucleic acid binding protein)
- FAM151B (family with sequence similarity 151 member B)
- FNBP1 (formin binding protein 1)
- HOXB5 (homeobox B5)
- NMNAT2 (nicotinamide nucleotide adenylyltransferase 2)
- P3H2 (prolyl 3-hydroxylase 2)
- PHF7 (PHD finger protein 7)
- POMGNT1 (protein O-linked mannose N-acetylglucosaminyltransferase 1 (beta 1,2-))
- RSRC1 (arginine and serine rich coiled-coil 1)

Weak evidence from HITS-CLIP, PMID 28735896 (1):
ETV3

Weak evidence from PAR-CLIP, PMID 20371350 (9):
- CCDC71L (coiled-coil domain containing 71 like)
- CDADC1 (cytidine and dCMP deaminase domain containing 1)
- COL1A2 (collagen type I alpha 2 chain)
- HNRNPAB (heterogeneous nuclear ribonucleoprotein A/B)
- LPCAT3 (lysophosphatidylcholine acyltransferase 3)
- PRELP (proline and arginine rich end leucine rich repeat protein)
- RAP1GAP2 (RAP1 GTPase activating protein 2)
- RPP25 (ribonuclease P/MRP subunit p25)
- VPS37D (VPS37D subunit of ESCRT-I)

Weak evidence from PAR-CLIP, PMID 21572407 (1):
ORMDL3

Weak evidence from PAR-CLIP, PMID 22012620 (1):
- AR (androgen receptor)

Weak evidence from PAR-CLIP, PMID 22100165 (2):
- WNT9B (Wnt family member 9B)
- HOXD9 (homeobox D9)

Weak evidence from PAR-CLIP, PMID 22291592 (1):
PADI1

Weak evidence from PAR-CLIP, PMID 23446348 (5):
BAG5, MAP7D1, DIRAS2, ZFP30, GDI1

Weak evidence from PAR-CLIP, PMID 23592263 (81):
ABCC6, ACTB, AGO2, ANK1, ANKRD13B, ARIH1, B3GALNT2, BRPF1, C19orf47, CALML3, CALR, CAMK2A, CCDC6, CITED4, CLIP2, DDA1, DDX6, DLGAP3, DYRK2, EFNA3, FN3K, FOSL1, GATAD2A, GRINA, GRWD1,
HACD2, IGF1R, ILK, KLHL28, KMT2D, LRRC58, MEN1, METTL6, MEX3A, MTHFR, MYL12A, NAA50, NACC1, NDOR1, NKAPD1, PEDS1, PEDS1-UBE2V1, PGPEP1, PIEZO1, PIN1, PKM, PKNOX2, PLEKHA3, POLD3, POTEG,
POTEM, PRP4K, PRRC2B, PTPRF, RAB15, RCE1, RGP1, RHOXF2B, RICTOR, RPS6KA4, RREB1, RTBDN, SERBP1, SETD1B, SF3B3, SIX3, SLC35H1, SLC47A1, SLC4A2, SPATA6, STEAP3, STK38, STMN3, STOML3, SUMO1,
SUV39H1, THSD4, UBALD1, UBE2N, UBE2V1, VSIR

Weak evidence from PAR-CLIP, PMID 24398324 (3):
RAB11FIP4 SLC10A7 PHLDA3

Weak evidence from PAR-CLIP, PMID 26701625 (33):
- UBL5 (ubiquitin like 5)
- KCNH2 (potassium voltage-gated channel subfamily H member 2)
- UBE2Z (ubiquitin conjugating enzyme E2 Z)
- FBRS (fibrosin)
- TMEM51 (transmembrane protein 51)
- ASB16 (ankyrin repeat and SOCS box containing 16)
- DCXR (dicarbonyl and L-xylulose reductase)
- ONECUT3 (one cut homeobox 3)
- SUSD6 (sushi domain containing 6)
- NGFR (nerve growth factor receptor)
- TMEM54 (transmembrane protein 54)
- SENP2 (SUMO specific peptidase 2)
- R3HDM4 (R3H domain containing 4)
- E2F4 (E2F transcription factor 4)
- SFN (stratifin)
- CPSF7 (cleavage and polyadenylation specific factor 7)
- FKBP8 (FKBP prolyl isomerase 8)
- PTPA (protein phosphatase 2 phosphatase activator)
- ARHGDIA (Rho GDP dissociation inhibitor alpha)
- SECISBP2L (SECIS binding protein 2 like)
- MYH14 (myosin heavy chain 14)
- NFIX (nuclear factor I X)
- CLU (clusterin)
- ZFP36 (ZFP36 zinc finger CCCH-type)
- PSAP (prosaposin)
- AP2M1 (adaptor related protein complex 2 subunit mu 1)
- CASTOR2 (cytosolic arginine sensor for mTORC1 subunit 2)
- PLEKHM1 (pleckstrin homology and RUN domain containing M1)
- ARPP19 (cAMP regulated phosphoprotein 19)
- STK4 (serine/threonine kinase 4)
- SZRD1 (SUZ RNA binding domain containing 1)
- UBTF (upstream binding transcription factor)
- ATPAF1 (ATP synthase mitochondrial F1 complex assembly factor 1)

Weak evidence from PAR-CLIP, PMID 27292025 (5):
ERCC1, GSTO1, PHB2, TLN1, TMEM184B
